Ortholog: target of Myb membrane trafficking protein 1 and related proteins
KEGG ortholog K26401
Symbol: TOM1, TOM1L1_2

Diseases
Combined immunodeficiency (H00093)

Functional classification
KEGG Orthology (KO) > Brite Hierarchies > Protein families: genetic information processing > Membrane trafficking
Membrane trafficking > Endocytosis > Clathrin-mediated endocytosis > Others
Membrane trafficking > Endosome - Lysosome transport > Endosomal sorting complexes required for transport (ESCRT) > ESCRT associated proteins

Genes in model organisms
Homo sapiens (human): TOM1L1, TOM1, TOM1L2
Mus musculus (house mouse): Tom1l2, Tom1, Tom1l1
Drosophila melanogaster (fruit fly): CG3529
Caenorhabditis elegans (nematode): C07A12.7
Rattus norvegicus (rat): Tom1l1, Tom1l2, Tom1
Danio rerio (zebrafish): tom1l2a, tom1, tom1l2b

Cross-references
GO: 0030276
TC: 9.B.278.1

References
Seroussi E et al. TOM1 genes map to human chromosome 22q13.1 and mouse chromosome 8C1 and encode proteins similar to the endosomal proteins HGS and STAM. Genomics 57:380-8 (1999) doi:10.1006/geno.1998.5739
Bi W et al. Genes in a refined Smith-Magenis syndrome critical deletion interval on chromosome 17p11.2 and the syntenic region of the mouse. Genome Res 12:713-28 (2002) doi:10.1101/gr.73702
